Ortholog: transmembrane protease serine 13
KEGG ortholog K09643
Symbol: TMPRSS13, TMPRSS11

Genes in model organisms
Homo sapiens (human): TMPRSS13
Mus musculus (house mouse): Tmprss13
Rattus norvegicus (rat): Tmprss13
